Pathway figure: Landscape of lipidomic metabolites in gut-liver axis of Sprague–Dawley rats after oral exposure to titanium dioxide nanoparticles
Paper: Landscape of lipidomic metabolites in gut-liver axis of Sprague–Dawley rats after oral exposure to titanium dioxide nanoparticles. Zhangjian Chen, et al. Part Fibre Toxicol. 2022;19:53. PMC9351087, F8

Caption: The toxic pathway of hepatotoxicity induced by oral exposure to TiO2 NPs through lipid metabolism disorders in gut-liver axis. Due to limited intestinal absorption and strong oxidation induction ability of TiO2 NPs, the gut microbiota was presumed to be the original site of oxidative stress and disorders of lipid metabolism. In fact, TiO2 NPs changed lipidomic signatures of main organs or systems in the gut-liver axis including liver, serum and gut. The cluster profile from the above biological samples all pointed to the same key metabolic pathway and metabolites, which was glycerophospholipid metabolism and Phosphatidylcholines (PCs), respectively. Lipid peroxidation characterized by the increase of malondialdehyde (MDA) may be the initial step of lipid metabolism disorders, which resulted in hepatic fatty degeneration and liver function changes, leading to hepatotoxicity. Most nanomaterials (NMs) have oxidation induction and antibacterial properties, so this toxic pathway may be primary and universal
